# receptor-type tyrosine-protein phosphatase C
KEGG ortholog K06478
Symbol: PTPRC, CD45
EC: 3.1.3.48

[Pathways]
- Cell adhesion molecules (map04514)
- T cell receptor signaling pathway (map04660)
- Fc gamma R-mediated phagocytosis (map04666)
- Salmonella infection (map05132)
- Primary immunodeficiency (map05340)

[Diseases]
- T-B+Severe combined immunodeficiency (H00091)
- Hepatitis C (H00413)

[Functional classification]
- KEGG Orthology (KO) > Brite Hierarchies > Protein families: metabolism > Protein phosphatases and associated proteins
- KEGG Orthology (KO) > Brite Hierarchies > Protein families: signaling and cellular processes > CD molecules
- Enzymes > 3. Hydrolases > 3.1  Acting on ester bonds > 3.1.3  Phosphoric-monoester hydrolases > 3.1.3.48  protein-tyrosine-phosphatase
- Protein phosphatases and associated proteins > Protein tyrosine phosphatases (PTPs) > Class I PTPs (Classical) > Receptor PTPs
- CD molecules > Proteins

[Genes in model organisms]
- Homo sapiens (human): PTPRC
- Mus musculus (house mouse): Ptprc
- Rattus norvegicus (rat): Ptprc
- Danio rerio (zebrafish): ptprc

[Cross-references]
- GO: 0005001

[References]
- Streuli M et al. Differential usage of three exons generates at least five different mRNAs encoding human leukocyte common antigens. J Exp Med 166:1548-66 (1987) PMID:2824653
- Hermiston ML et al. CD45: a critical regulator of signaling thresholds in immune cells. Annu Rev Immunol 21:107-37 (2003) doi:10.1146/annurev.immunol.21.120601.140946
- Charbonneau H et al. The leukocyte common antigen (CD45): a putative receptor-linked protein tyrosine phosphatase. Proc Natl Acad Sci U S A 85:7182-6 (1988) PMID:2845400
